A KEGG ortholog group

## Reactions catalysed
Carbamoyl phosphate + Oxamate <=> Orthophosphate + Oxalureate (R02937)

## Pathways
Purine metabolism (map00230)
Metabolic pathways (map01100)
Microbial metabolism in diverse environments (map01120)

This ortholog is oxamate carbamoyltransferase subunit AllH.
KEGG ortholog K28795
Symbol: allH
EC: 2.1.3.5

## Genes in model organisms
Escherichia coli K-12 MG1655: ylbF
